Organism: Homo sapiens

Steps in order:

(1) Ubiquitination of PAK-2p34
Reaction: p-T402-PAK2(213-524) + ubiquitin -> K48polyUb-p-T402-PAK-2p43 (PAK2)
Location: cytosol
Catalysed by: Ubiquitin ligase, ubiquitin-protein transferase activity (EC 6.3.2.19)
PAK-2p34 is ubiquitinated prior to degradation (Jakobi et al., 2003). Here, ubiquitination of PAK-2p34 is described as occurring in the cytosol. However, to date it is not known whether this occurs in the nucleus or in the cytoplasm. Evidence for this reaction comes from experiments using both human and rabbit proteins. The polyubiquitin synthesized in the reaction is inferred to contain lysine-48 (K48) linkages because the modified protein is targeted to the proteasome (Komander 2009).
Where:
  p-T402-PAK2(213-524): with O-phospho-L-threonine at 402
  ubiquitin = any of RPS27A(1-76), UBA52(1-76), UBB(1-76), UBB(77-152), UBB(153-228), UBC(1-76), UBC(77-152), UBC(153-228), UBC(229-304), UBC(305-380), UBC(381-456), UBC(457-532), UBC(533-608), UBC(609-684)
  K48polyUb-p-T402-PAK-2p43 (PAK2): with O-phospho-L-threonine at 402, ubiquitinylated lysine
Evidence (PubMed): 12853446, 19754430
Follows, from another pathway: Autophosphorylation of PAK-2p34 in the activation loop
Leads to: step 2

(2) Proteasome mediated degradation of PAK-2p34
Reaction: K48polyUb-p-T402-PAK-2p43 (PAK2) -> ubiquitin
Location: cytosol
Catalysed by: 26S proteasome, endopeptidase activity
Proteolytically activated PAK-2p34, but not full-length PAK-2, is degraded rapidly by the proteasome (Jakobi et al., 2003). Here, degradation of PAK-2p34 is described as occurring in the cytosol. However, to date it is not known whether this occurs in the nucleus or in the cytoplasm.
Where:
  26S proteasome = complex of 20S CP, 19S regulatory particle
  20S CP = complex of 2 20S CP inner ring, 2 20S CP outer ring
  20S CP inner ring = complex of PSMB3, PSMB7, PSMB5, PSMB6, PSMB4, PSMB2, PSMB1
  20S CP outer ring = complex of PSMA6, PSMA3, PSMA7, PSMA1, PSMA5, PSMA2, PSMA4
  19S regulatory particle = complex of 19S RP lid, 19S RP base
  19S RP lid = complex of PSMD8, LP2
  LP2 = complex of 19S RP Lid Module 1, 19S RP LP3
  19S RP Lid Module 1 = complex of PSMD11, RPN8:RPN5:RPN9:RPN11
  RPN8:RPN5:RPN9:RPN11 = complex of PSMD14, PSMD7, PSMD12, PSMD13
  19S RP LP3 = complex of PSMD6, PSMD3, SEM1
  19S RP base = complex of ADRM1, PSMD1, RPT5:RPT4, PSMC2:PSMC1:PSMD2, RPT3:RPT6
  RPT5:RPT4 = complex of PSMC6, PSMC3
  PSMC2:PSMC1:PSMD2 = complex of RPT1:RPT2, PSMD2
  RPT1:RPT2 = complex of PSMC1, PSMC2
  RPT3:RPT6 = complex of PSMC5, PSMC4
Evidence (PubMed): 12853446

Members (37): ADRM1, PAK2, PSMA1, PSMA2, PSMA3, PSMA4, PSMA5, PSMA6, PSMA7, PSMB1, PSMB2, PSMB3, PSMB4, PSMB5, PSMB6, PSMB7, PSMC1, PSMC2, PSMC3, PSMC4, PSMC5, PSMC6, PSMD1, PSMD11, PSMD12, PSMD13, PSMD14, PSMD2, PSMD3, PSMD6, PSMD7, PSMD8, RPS27A, SEM1, UBA52, UBB, UBC

These steps make up the pathway: Regulation of activated PAK-2p34 by proteasome mediated degradation
Reactome R-HSA-211733; GO: negative regulation of apoptotic process (GO:0043066)

Parent pathway: Regulation of Apoptosis

Stimulation of cell death by PAK-2 requires the generation and stabilization of the caspase-activated form, PAK-2p34 (Walter et al., 1998;Jakobi et al., 2003). Levels of proteolytically activated PAK-2p34 protein are controlled by ubiquitin-mediated proteolysis. PAK-2p34 but not full-length PAK-2 is degraded by the 26 S proteasome (Jakobi et al., 2003). It is not known whether ubiquitination and degradation of PAK-2p34 occurs in the cytoplasm or in the nucleus.
Evidence (PubMed): 12853446, 9786869